Organism: Escherichia coli K-12 MG1655
EC: 3.6.1.-
Location: Cytoplasmic
General function: Involved in nucleotide binding
Specific function: Specific function unknown

Gene Ontology
Function: adenyl nucleotide binding; adenyl ribonucleotide binding; ATP binding; ATPase activity; binding; catalytic activity; hydrolase activity; hydrolase activity, acting on acid anhydrides; hydrolase activity, acting on acid anhydrides, in phosphorus-containing anhydrides; nucleoside binding; nucleoside-triphosphatase activity; nucleotide binding; purine nucleoside binding; pyrophosphatase activity

References
PMID 9278503, PMID 7610040, PMID 1938883, PMID 10493123, PMID 16738553, PMID 9298646

Protein: Uncharacterized ABC transporter ATP-binding protein yjjK (yjjK, b4391, UniProt P0A9W3)